Organism: Homo sapiens
Source: PanglaoDB, germ layer

Members (17):
- ADGRE1, CCR2, CD1D, CD33, CD80, CEACAM8, CXCR1, FCGR3A, FUT4, ICAM1, IL4R, ITGAM, P35461, P47791, S100A4, S100A8, S100A9

Category: mesoderm